 (BioModels MODEL2408040003): *Tyrosine Metabolism
Organism: an unnamed organism
7 reactions and 9 genes.

1. 4-Hydroxyphenylacetyl transferase (GLYPATm), EC 2.3.1.-
   Glycine + 4 Hydroxyphenylacetyl CoA => Coenzyme_A + H + p_Hydroxyphenylacetylglycine  (mitochondria)
   Genes: LdBPK_250020 or LdBPK_050180

2. 4-Hydroxy-2-ketopimelate aldolase (HKAm), EC 4.1.2.-
   4 Hydroxy 2 ketopimelate => Succinic_semialdehyde + Pyruvate  (mitochondria)
   Genes: LdBPK_252090

3. tyramine N-methyltransferase (TNMT), EC 2.1.1.27
   S Adenosyl L methionine + N_Methyltyramine => H + S Adenosyl L homocysteine + Hordenine  (cytosol)
   Genes: LdBPK_120850 or LdBPK_231440

4. 3,4-Dihydroxyphenylethyleneglycol:NAD+ oxidoreductase (DHPEG), EC 1.1.1.1
   Nicotinamide adenine dinucleotide + 3 4 Dihydroxyphenylethyleneglycol <=> H + Nicotinamide adenine dinucleotide reduced + 3 4 Dihydroxymandelaldehyde  (cytosol)
   Genes: LdBPK_302100

5. tyrosine transaminase (TYRTA), EC 2.6.1.5
   2_Oxoglutarate + L_Methionine <=> L_Glutamate + 4-methylsulfanyl-2-oxobutanoate  (cytosol)
   Genes: LdBPK_352890 or LdBPK_362490

6. tyrosine transaminase (TYRTA3), EC 2.6.1.5
   2_Oxoglutarate + L_Tyrosine <=> L_Glutamate + 3 4 Hydroxyphenyl pyruvate  (cytosol)
   Genes: LdBPK_362490 or LdBPK_350840

7. tyrosine transaminase, mitochondrial (ASPTA5m), EC 2.6.1.5
   2_Oxoglutarate + L_Tyrosine <=> L_Glutamate + 3 4 Hydroxyphenyl pyruvate  (mitochondria)
   Genes: LdBPK_362490